Relations of Homo sapiens CHKB in PhosphoSitePlus, through Pathway Commons

CHKB has its phosphorylation controlled by PRKACA [PMID 17924679, 20736484, 21712546, 23911959, 27149373].